EGFR activation of the Ras/Raf/MEK/MAPK pathway
Signal Transduction and Molecular Targets of Selected Flavonoids. Ann M. Bode, et al. Antioxid Redox Signal. 2013 Jul 10;19(2):163-180. PMC3689254, FIG. 3

EGFR activation of the Ras/Raf/MEK/MAPK pathway. The binding of EGF results in the activation and phosphorylation of EGFR on its tyrosine residues, which ultimately triggers the activation of Ras. Ras activates Raf, which phosphorylates MEK1/2 that subsequently activates MAP kinases or MKK signaling. Downstream effectors of the MAP kinase and MKK cascades include ERKs, RSKs, and JNKs, respectively. AP-1 and NF-κB transactivation is a common result of activation of this pathway and can result in increased cell transformation, cancer cell proliferation, and tumor growth. AP-1, activator protein-1; JNKs, c-Jun N-terminal kinases; MKK, MAP kinase kinase; NF-κB, nuclear factor-kappaB; RSKs, p90 ribosomal S6 kinases.

Possible Homo sapiens genes, matched automatically to the figure's text: EGFR, GRB2, FOS, ATF2
